MALAT1 (Homo sapiens): relations recorded in Comparative Toxicogenomics Database
This database curates links between chemicals and genes. Its gene-to-gene pairs are inferred by rule, often only because both genes are linked to the same chemical, so the cited papers may not show a direct effect.

MALAT1 changes the state of EPAS1 [PMID 26735578]; HIF1A [PMID 27287256]; VHL [PMID 27287256].
MALAT1 controls expression of ENO1 [PMID 27287256]; EPAS1 [PMID 26735578]; HIF1A [PMID 27287256]; HK2 [PMID 27287256]; MMP7 [PMID 24244343]; MYC [PMID 24244343]; POU5F1 [PMID 26735578]; SLC2A4 [PMID 27287256]; VEGFA [PMID 26735578].
MALAT1 has its expression controlled by EPAS1 [PMID 26735578]; INS [PMID 28628672]; NOG [PMID 27188386]; PIK3CA [PMID 20453058].
MALAT1 is affected by 3-isobutyl-1-methyl-7H-xanthine [PMID 28628672]; 4,4'-sulfonyldiphenol [PMID 28628672]; 4-octylphenol [PMID 37207816]; 5-fluorouracil [PMID 16510598]; Arsenic [PMID 25304211, 26772154]; Arsenic Trioxide [PMID 22521957]; CGP 52608 [PMID 28238834]; Copper [PMID 20971185]; DDT [PMID 25014179]; Delta(9)-tetrahydrocannabinol [PMID 16597638]; Enterolactone [PMID 19167446]; N,N-diethyl-m-toluamide [PMID 28991164]; N-acetyl-L-cysteine [PMID 18723479]; N-benzyloxycarbonyl-L-leucyl-L-leucyl-L-leucinal [PMID 26735578, 27287256]; Nicotine [PMID 16949557]; Resveratrol [PMID 23557933, 24244343, 25667456]; all-trans-retinoic acid [PMID 21934132, 23724009]; antimycin A [PMID 33512557]; arsenite(3-) [PMID 31513886]; azoxystrobin [PMID 33512557]; benzo[a]pyrene [PMID 27901495]; benzo[a]pyrene diol epoxide I [PMID 19150397, 20018196, 20382639]; bortezomib [PMID 20977926]; cadmium dichloride [PMID 26472689]; cadmium sulfate [PMID 18654764].
MALAT1 is affected by cantharidin [PMID 31945315]; carcinogenic agent [PMID 22269147]; cisplatin [PMID 21603599, 27594783]; cobalt dichloride [PMID 18654764]; copper(II) sulfate [PMID 19549813]; coumestrol [PMID 19167446]; cycloheximide; dexamethasone [PMID 28628672]; diuron [PMID 35967413]; dorsomorphin [PMID 27188386]; doxorubicin [PMID 29803840]; elesclomol [PMID 18723479]; endosulfan [PMID 30090376]; entinostat [PMID 26272509]; ethylbenzene [PMID 33438815]; fipronil [PMID 28991164]; folic acid [PMID 21867686]; formaldehyde [PMID 20655997]; geldanamycin [PMID 26705709]; indometacin [PMID 28628672]; irinotecan [PMID 18927307]; lead(II) chloride [PMID 18654764]; levonorgestrel [PMID 19074003]; melittin [PMID 34375656]; methylmercury chloride [PMID 28001369].
MALAT1 is affected by monobenzyl phthalate [PMID 29385630]; mutagen [PMID 22269147]; naphthoquinone [PMID 23811387]; okadaic acid [PMID 23561263]; osthole [PMID 24244343]; paracetamol [PMID 26690555]; perfluorooctane-1-sulfonic acid [PMID 27153767]; phenethyl isothiocyanate [PMID 26678675]; phenylmercury acetate [PMID 26272509]; polychlorobiphenyl [PMID 21334430]; pyrimidifen [PMID 33512557]; quercetin [PMID 21632981]; quinolin-8-ol [PMID 21632981]; rotenone [PMID 33512557]; sodium arsenite [PMID 26735578, 27287256, 29301061, 34032870]; tebufenpyrad [PMID 33512557]; testosterone undecanoate [PMID 19074003]; thimerosal [PMID 27188386]; toluene [PMID 33438815]; triadimefon [PMID 26705709]; trichostatin A [PMID 24935251, 26272509, 27188386]; valproic acid [PMID 23179753, 25979313, 26272509, 27188386, 28001369]; vorinostat [PMID 27188386]; wortmannin [PMID 29119387]; xylene [PMID 33438815].
MALAT1 is in a complex with EPAS1; RORA.